Reaction: hexadecanoate + O2 = (2R)-2-hydroperoxyhexadecanoate
Mass and charge balanced.
Compounds:
- hexadecanoate (MNXM108; chebi:7896), C16H31O2, charge -1, SMILES CCCCCCCCCCCCCCCC(=O)[O-]
- O2 (MNXM735438; chebi:15379), O2, charge 0, SMILES O=O
- (2R)-2-hydroperoxyhexadecanoate (MNXM1114792; chebi:149616), C16H31O4, charge -1, SMILES CCCCCCCCCCCCCC[C@@H](OO)C(=O)[O-]

The same reaction in each source database:
- Rhea: hexadecanoate + O2 = (2R)-2-hydroperoxyhexadecanoate

Names: fatty acid alpha-dioxygenase
EC numbers: 1.13.11.92 (fatty acid alpha-dioxygenase)
Source identifiers: Rhea 63836
MetaNetX MNXR200807
